Pyroptosis in inflammation-related respiratory disease
Pyroptosis in inflammation-related respiratory disease. Yuanyu Feng, et al. J Physiol Biochem. 2022;78(4):721-737. PMC9684248, F1

Canonical and non-canonical inflammasome-induced pathways in pyroptosis. The NLRP3 inflammasome is mostly highlighted in the canonical inflammasome-induced pathway. The NLRP3 inflammasome is activated depending on two steps. Step 1 is that the PAMPs or DAMPs stimulate the TLRs/MyD88/NF-κB signaling pathway, leading to the upregulated transcription of NLRP3, ASC, pro-caspase-1, pro-IL-1β, and pro-IL-18. In step 2, the formation of the P2X7R-paxillin-NLRP3 complex activates the NLRP3 inflammasome, which depends on the ATP/P2X7R axis-induced potassium efflux. Simultaneously, NEK7 interacts with NLRP3 in response to the declined intercellular potassium, which contributes to the activation of the NLRP3 inflammasome. In addition, increased TXNIP can also activate the NLRP3 inflammasome by directly binding to NLRP3. The activated NLRP3 inflammasome excites caspase-1. Sequentially, GSDMD is cleaved by caspase-1 and releases GSDMD-NTD to form the membrane pore. Then pyroptosis occurs. Meanwhile, IL-1β and IL-18 are activated by caspase-1 and secreted from the GSDMD-induced pore, which results in the inflammatory cascade downstream. LPS is transferred into the cytosol by the formation of an endosome, which is induced by TLR4/MD2/CD14 complex, HMGB1/RAGE signaling pathway, or OMVs. Intracellular LPS directly activates caspase-4/5/11. Activated caspase-4/5/11 cleaves GSDMD to induce pore formation and pyroptosis. During this procedure, caspase-4/5/11 activates the NLRP3 inflammasome by inducing potassium efflux. Note: MyD88, myeloid differentiation factor 88; NF-κB, nuclear factor kappa-B; ASC, apoptosis-associated speck-like protein containing a caspase-activation and recruitment domain; P2X7R, P2X7 receptor; NEK7, NIMA-related kinase 7; TXNIP, thioredoxin interacting protein; GSDMD, gasdermin D; NTD, N-terminal domain; HMGB1, high mobility group box 1; RAGE, receptor for advanced glycation end-products; OMVs, outer membrane vesicles

Automatic matches of the figure's words to Homo sapiens gene names (unchecked): MYD88, NLRP3, TXNIP, NEK7, IL18, CD14, HMGB1, GSDMD, CTD
Automatic matches of the figure's words to Mus musculus gene names (unchecked): Myd88, Nlrp3, Txnip, Nek7, Il18, Cd14, Hmgb1, Gsdmd
